Operon: yzfA
Organism: Escherichia coli K-12 MG1655
Source: RegulonDB 14.5
Location: 4447976-4448245, reverse strand
Promoter sequences: the transcription start is the capital letter

Genes in order:
1. yzfA (b4223)

Transcription units:
- yzfA, from promoter yzfAp2, start -49 from yzfA, sequence tgcgttaatagatatggaaagcggctcggagagaaaagcaaaaggtgagggaattacaaaAcagaatgcgagtcgtctcgc. Unrated evidence, PMID 3525538.
